2-methyl-1-butanol (cpd16873) in ModelSEED biochemistry

formula C5H12O, charge 0

BiGG 2mbtoh

Formed in:
- 2-methyl-1-butanol [inside] <=> 2-methyl-1-butanol [outside] (rxn13191)
- NADH + H+ + 2-Methylbutanal <=> NAD + 2-methyl-1-butanol (rxn13222)
- NADPH + H+ + 2-Methylbutanal <=> NADP + 2-methyl-1-butanol (rxn13223)
Consumed in:
- Acetyl-CoA + 2-methyl-1-butanol <=> CoA + 2-methylbutyl acetate (rxn13369)